4833427F10Rik (MGI:MGI:1921851)
Organism: Mus musculus
Type: Gene Ontology causal activity model

Annotated activities:
- 4833427F10Rik acts causally upstream of or within response to wounding [PMID 24917243]